A KEGG ortholog group

[Reactions catalysed]
ATP + Acetate + CoA <=> AMP + Diphosphate + Acetyl-CoA (R00235)
Acetyl adenylate + CoA <=> AMP + Acetyl-CoA (R00236)
ATP + Acetate <=> Diphosphate + Acetyl adenylate (R00316)
ATP + Butanoic acid + CoA <=> AMP + Diphosphate + Butanoyl-CoA (R01176)

[Pathways]
Glycolysis / Gluconeogenesis (map00010)
Pyruvate metabolism (map00620)
Glyoxylate and dicarboxylate metabolism (map00630)
Butanoate metabolism (map00650)
Metabolic pathways (map01100)
Biosynthesis of secondary metabolites (map01110)
Microbial metabolism in diverse environments (map01120)
Carbon metabolism (map01200)

[Functional classification]
KEGG Orthology (KO) > Brite Hierarchies > Protein families: metabolism > Lipid biosynthesis proteins
Enzymes > 6. Ligases > 6.2  Forming carbon-sulfur bonds > 6.2.1  Acid-thiol ligases > 6.2.1.1  acetate---CoA ligase
Enzymes > 6. Ligases > 6.2  Forming carbon-sulfur bonds > 6.2.1  Acid-thiol ligases > 6.2.1.2  medium-chain acyl-CoA ligase
Lipid biosynthesis proteins > Acyl-CoA ligase > Short/medium chain acyl-CoA ligase

This ortholog is acetate/butyrate---CoA ligase.
KEGG ortholog K01913
Symbol: AAE7, ACN1
EC: 6.2.1.1, 6.2.1.2

[Genes in model organisms]
Arabidopsis thaliana (thale cress): AAE7
Oryza sativa japonica (Japanese rice): 4332592, 4332593

[Cross-references]
GO: 0003987 0047760

[References]
Shockey JM et al. Arabidopsis contains a large superfamily of acyl-activating enzymes. Phylogenetic and biochemical analysis reveals a new class of acyl-coenzyme a synthetases. Plant Physiol 132:1065-76 (2003) doi:10.1104/pp.103.020552
Allen E et al. Evidence that ACN1 (acetate non-utilizing 1) prevents carbon leakage from peroxisomes during lipid mobilization in Arabidopsis seedlings. Biochem J 437:505-13 (2011) doi:10.1042/BJ20101764
